Pathway: tRNA-queuosine biosynthesis
Organism: Marinobacter nauticus (strain ATCC 700491 / DSM 11845 / VT8) (Marinobacter aquaeolei)

Class: tRNA modification

Member: S-adenosylmethionine:tRNA ribosyltransferase-isomerase, gene queA (Maqu_1113), UniProt A1TZN6, EC 2.4.99.17
  7-aminomethyl-7-carbaguanosine(34) in tRNA + S-adenosyl-L-methionine = epoxyqueuosine(34) in tRNA + adenine + L-methionine + 2 H(+) [RHEA:32155]
  Location: Cytoplasm
  Evidence for the pathway: by sequence model
Member: Queuine tRNA-ribosyltransferase, gene tgt (Maqu_1114), UniProt A1TZN7, EC 2.4.2.29
  7-aminomethyl-7-carbaguanine + guanosine(34) in tRNA = 7-aminomethyl-7-carbaguanosine(34) in tRNA + guanine [RHEA:24104]
  Cofactors: Zn(2+)
  Function: Catalyzes the base-exchange of a guanine (G) residue with the queuine precursor 7-aminomethyl-7-deazaguanine (PreQ1) at position 34 (anticodon wobble position) in tRNAs with GU(N) anticodons (tRNA-Asp, -Asn, -His and -Tyr). Catalysis occurs through a double-displacement mechanism. The nucleophile active site attacks the C1' of nucleotide 34 to detach the guanine base from the RNA, forming a covalent enzyme-RNA intermediate. The proton acceptor active site deprotonates the incoming PreQ1, allowing a nucleophilic attack on the C1' of the ribose to form the product. After dissociation, two additional enzymatic reactions on the tRNA convert PreQ1 to queuine (Q), resulting in the hypermodified nucleoside queuosine (7-(((4,5-cis-dihydroxy-2-cyclopenten-1-yl)amino)methyl)-7-deazaguanosine).
  Evidence for the pathway: by sequence model
